MNXR195034: triacylglycerol lipase

Reaction: Butyl dodecanoate + H2O = H(+) + butan-1-ol + dodecanoate
Mass and charge balanced.
Compounds:
- Butyl dodecanoate (MNXM119952; chebi:174365), C16H32O2, charge 0, SMILES CCCCCCCCCCCC(=O)OCCCC
- H2O (WATER; mnx:WATER), H2O, charge 0, SMILES [H]O[H]
- H(+) (MNXM1; mnx:PROTON), H, charge 1, SMILES [H+]
- butan-1-ol (MNXM3230; chebi:28885), C4H10O, charge 0, SMILES CCCCO
- dodecanoate (MNXM402; chebi:18262), C12H23O2, charge -1, SMILES CCCCCCCCCCCC(=O)[O-]
EC numbers: 3.1.1.3 (triacylglycerol lipase)

The same reaction in each source database:
- SABIO-RK 15619: H2O + Butyl laurate = Dodecanoate + 1-Butanol
